Relations of Homo sapiens EPS15 in Comparative Toxicogenomics Database, through Pathway Commons
This database curates links between chemicals and genes. Its gene-to-gene pairs are inferred by rule, often only because both genes are linked to the same chemical, so the cited papers may not show a direct effect.

EPS15 has its state changed by OGA.
EPS15 is affected by 2,2',4,4'-Tetrabromodiphenyl ether [PMID 31675489]; 2,3,7,8-tetrachlorodibenzodioxine [PMID 12377990, 33387578, 34747641]; 2,4-dibromophenyl 2,4,6-tribromophenyl ether [PMID 31675489]; 3,3',5,5'-tetrabromobisphenol A [PMID 31675489]; 3-methylcholanthrene [PMID 20348232]; 4-hydroxynon-2-enal [PMID 12419474]; CGP 52608 [PMID 28238834]; Delta(9)-tetrahydrocannabinol [PMID 16597638]; FR900359 [PMID 37730182]; Resveratrol [PMID 12002526]; acrylamide [PMID 32763439]; aflatoxin B1 [PMID 27153756]; aristolochic acid A [PMID 33212167]; arsenite(3-) [PMID 23974009]; benzo[a]pyrene [PMID 27901495]; biochanin A [PMID 12111696]; bisphenol A [PMID 31601247, 31675489, 34186270]; butanal [PMID 26079696]; caffeine [PMID 35688186]; carbamazepine [PMID 25979313]; coenzyme Q10 [PMID 21370964]; copper(II) sulfate [PMID 19549813]; cyclosporin A [PMID 25562108]; decabromodiphenyl ether [PMID 31675489]; deguelin [PMID 33512557].
EPS15 is affected by ellagic acid [PMID 12002526]; enzyme inhibitor [PMID 23301498]; formaldehyde [PMID 23649840]; gefitinib [PMID 16685379]; ivermectin [PMID 32959892]; lipopolysaccharide [PMID 21370964]; quercetin [PMID 21632981]; theophylline [PMID 18951874]; thifluzamide [PMID 33512557]; uranium atom [PMID 15672453]; valproic acid [PMID 25979313, 29154799].
EPS15 is in a complex with AHR; RORA.